Reaction: Geranyl diphosphate <-> Diphosphate + (-)-alpha-Pinene (SABIO-RK)
Pathways: Biosynthesis of secondary metabolites; Metabolic pathways; Monoterpenoid biosynthesis
KEGG Reaction: R05765